Ortholog: tetratricopeptide repeat protein 32
KEGG ortholog K24946
Symbol: TTC32

## Functional classification
  KEGG Orthology (KO) > Brite Hierarchies > Protein families: signaling and cellular processes > Domain-containing proteins not elsewhere classified
  Domain-containing proteins not elsewhere classified > Other domain-containing proteins > Tetratricopeptide repeat-containing proteins

## Genes in model organisms
  Homo sapiens (human): TTC32
  Mus musculus (house mouse): Ttc32
  Rattus norvegicus (rat): Ttc32
  Danio rerio (zebrafish): ttc32
